# GREB1L
Organism: Homo sapiens
Identifier: Q9C091
Protein name: GREB1-like protein

Regulation collected from pathway and interaction resources:
AR (Androgen receptor) regulates transcription of GREB1L [HTRIdb; PMID 20610535]
FOXP3 (Forkhead box protein P3) regulates transcription of GREB1L [HTRIdb; PMID 20554955]

Intercellular roles and location: intracellular, transmembrane